Drug: Felbamate (USPINN)
KEGG drug D00536
Also called: Felbatol (TN)

Properties:
* Formula: C11H14N2O4
* Exact mass: 238.0954
* Mol weight: 238.24

Efficacy:
* Antiepileptic

Pathways of the targets:
* Neuroactive ligand-receptor interaction (hsa04080)
* Glutamatergic synapse (hsa04724)

Classification:
* Anatomical Therapeutic Chemical (ATC) classification > N NERVOUS SYSTEM > N03 ANTIEPILEPTICS > N03A ANTIEPILEPTICS > N03AX Other antiepileptics > N03AX10 Felbamate
* USP drug classification > Anticonvulsants > Anticonvulsants, Other > Felbamate
* Target-based classification of drugs > Ion channels > Ligand-gated ion channels > Glutamate (ionotropic), NMDA > GRIN (NMDAR)

Comment:
* Same as: C07501
* ATC code: N03AX10
* Product: D00536<US>

Cross-references:
* CAS: 25451-15-4
* PubChem: 7847602
* LigandBox: D00536
* NIKKAJI: J50.906J
